Malondialdehyde
Cyprinus carpio, Comparative Toxicogenomics Database, MeSH D008315

Effects on cell and tissue processes:
- [[Arsenic Trioxide results in increased abundance of Arsenic] which results in increased detection of oxidative stress] which results in increased abundance of Malondialdehyde, in Gills (PMID 34571403)
- [arsenite results in increased detection of oxidative stress] which results in increased abundance of Malondialdehyde, in Brain (PMID 33535132)
- [bisphenol A results in increased detection of oxidative stress] which results in increased abundance of Malondialdehyde, in Brain (PMID 39244053)
- [zinc chloride results in increased abundance of Zinc] inhibits the reaction [[[Arsenic Trioxide results in increased abundance of Arsenic] which results in increased detection of oxidative stress] which results in increased abundance of Malondialdehyde], in Gills (PMID 34571403)
- Zinc inhibits the reaction [[arsenite results in increased detection of oxidative stress] which results in increased abundance of Malondialdehyde], in Brain (PMID 33535132)
- [Arsenic affects lipid catabolic process] which results in increased abundance of Malondialdehyde, in Kidney (PMID 32544558)
- [Arsenic affects lipid catabolic process] which results in increased abundance of Malondialdehyde, in Heart (PMID 31344536)
- [bisphenol A affects lipid catabolic process] which results in increased abundance of Malondialdehyde, in Liver (PMID 33493725)
- [Trichlorfon affects lipid catabolic process] which results in increased abundance of Malondialdehyde, in Intestines (PMID 31887601)
- Zinc inhibits the reaction [[Arsenic affects lipid catabolic process] which results in increased abundance of Malondialdehyde], in Kidney (PMID 32544558)
- Zinc inhibits the reaction [[Arsenic affects lipid catabolic process] which results in increased abundance of Malondialdehyde], in Heart (PMID 31344536)
- [4,4'-bisphenol F results in increased lipid oxidation] which results in increased abundance of Malondialdehyde, in Liver (PMID 29705641)
- [bisphenol A results in increased lipid oxidation] which results in increased abundance of Malondialdehyde, in Liver (PMID 29705641)
- [bisphenol A results in increased lipid oxidation] which results in increased abundance of Malondialdehyde, in Head Kidney, Macrophages, Cells, Cultured (PMID 29261303)
- [bispyribac results in increased lipid oxidation] which results in increased abundance of Malondialdehyde, in Liver (PMID 20809548)
- [bispyribac results in increased lipid oxidation] which results in increased abundance of Malondialdehyde, in Brain (PMID 20809548)
- [bispyribac results in increased lipid oxidation] which results in increased abundance of Malondialdehyde, in Muscles (PMID 20809548)
- [Cadmium results in increased lipid oxidation] which results in increased abundance of Malondialdehyde, in Hepatopancreas (PMID 34174664)
- [Chlorpyrifos results in increased lipid oxidation] which results in increased abundance of Malondialdehyde, in Gills (PMID 30176333)
- [Chlorpyrifos results in increased lipid oxidation] which results in increased abundance of Malondialdehyde, in Head Kidney (PMID 28648885)
- [penoxsulam affects lipid oxidation] which affects the abundance of Malondialdehyde, in Brain (PMID 21204108)
- [penoxsulam results in increased lipid oxidation] which results in increased abundance of Malondialdehyde, in Liver (PMID 21204108)
- [penoxsulam results in increased lipid oxidation] which results in increased abundance of Malondialdehyde, in Muscles (PMID 21204108)
- [tributyltin results in increased lipid oxidation] which results in increased abundance of Malondialdehyde, in Gills (PMID 26418422)
- [tributyltin results in increased lipid oxidation] which results in increased abundance of Malondialdehyde, in Muscles (PMID 26418422)
